KLF5 (Homo sapiens): relations recorded in PhosphoSitePlus

KLF5 has its phosphorylation controlled by GSK3B [PMID 20484041, 24398687].